Organism: Homo sapiens
Source: DEPOD

Protein substrates and sites (4):
- POLR2A (RNA polymerase II subunit A): Ser-1620,Ser-1648,Ser-1662,Ser-1676,Ser-1690,Ser-1704,Ser-1718,Ser-1732,Ser-1767,Ser-1802 SYSPTsPSYSP (in vitro); PMID 12721286
- SMAD1 (SMAD family member 1): Ser-187, Ser-195, Ser-206 HPFPHsPNSSY, SSYPNsPGSSS, STYPHsPTSSD (in vitro and in vivo); PMID 17085434, 16882717
- SMAD2 (SMAD family member 2): Thr-8, Ser-245, Ser-250, Ser-255 SILPFtPPVVK, SMDTGsPAELS, SPAELsPTTLS, SPTTLsPVNHS (in vitro and in vivo); PMID 17035229, 17085434
- SMAD3 (SMAD family member 3): Thr-8, Ser-204, Ser-208, Ser-213 SILPFtPPIVK, SMDAGsPNLSP, GSPNLsPNPMS, SPNPMsPAHNN (in vitro and in vivo); PMID 17035229

Phosphatase: CTDSP2 (CTD small phosphatase 2)
